Type: synthetic organic, approved drug

Targets:
hydroxymethylglutaryl-CoA reductase [HMGCR] (inhibitor, competitive; pIC50 8.5; human; PMID 17574412)
hydroxymethylglutaryl-CoA reductase [Hmgcr] (inhibitor, competitive; pIC50 9.8; rat; PMID 11256847)
hydroxymethylglutaryl-CoA reductase [HMGCR] (inhibitor, competitive; pIC50 8.3; human; PMID 11256847)
hydroxymethylglutaryl-CoA reductase [HMGCR] (inhibitor, competitive; pKi 8.6; human; PMID 16128575)
hydroxymethylglutaryl-CoA reductase [HMGCR] (inhibitor, competitive; pIC50 8.3; human; PMID 11349148)

Ligand: rosuvastatin